Possible Homo sapiens genes, matched automatically to the figure's text: AIM2, CGAS, TBK1, IRF3

Caption: Cytosolic DNA sensors signaling pathway. Cytosolic DNA sensors, particularly through the cGAS–STING pathway, detect cytosolic double-stranded DNA (dsDNA), leading to the production of cGAMP, which activates STING on the endoplasmic reticulum. STING translocation to the perinuclear region recruits TBK1, resulting in IRF3 phosphorylation and type I interferon production. This pathway also activates NF-κB, inducing pro-inflammatory cytokines and contributing to immune responses against tumors. GTP, guanosine triphosphate; ATP, adenosine triphosphate; cGAS, cyclic GMP–AMP (cGAMP) synthase; IFN, interferon; STING, stimulator of IFN gene; TBK1, TANK-binding kinase 1; IRF, IFN regulatory factor; AIM2, Absent in melanoma 2; ASC, apoptosis-associated speck-like protein containing caspase activation and recruitment domain (CARD); IL, interleukin
Paper: Targeting pattern recognition receptors for cancer therapy: Mechanisms and strategies. Dengjie Ouyang, et al. Acta Pharm Sin B. 2025 Nov;15(11). PMC12648050, F5
Pathway figure: Cytosolic DNA sensors signaling pathway
